Ortholog: AraC family transcriptional regulator, L-arginine-responsive activator
KEGG ortholog K21825
Symbol: argR

Functional classification
KEGG Orthology (KO) > Brite Hierarchies > Protein families: genetic information processing > Transcription factors
Transcription factors > Prokaryotic type > Helix-turn-helix > AraC family

Genes in model organisms
Pseudomonas aeruginosa PAO1: argR

Cross-references
COG: COG4977

References
Li C et al. Regulation of the dauBAR operon and characterization of D-amino acid dehydrogenase DauA in arginine and lysine catabolism of Pseudomonas aeruginosa PAO1. Microbiology 156:60-71 (2010) doi:10.1099/mic.0.033282-0
Nishijyo T et al. Molecular characterization and regulation of an operon encoding a system for transport of arginine and ornithine and the ArgR regulatory protein in Pseudomonas aeruginosa. J Bacteriol 180:5559-66 (1998) PMID:9791103
